Organism: Homo sapiens

Receptors in cell-cell communication lists:
1. NR3C1 (Glucocorticoid receptor): listed by MetaLinksDB; metabolite binding; score 800; metabolite activation

Ligand: Desonide